type III secretion protein B
KEGG ortholog K04049
Symbol: yscB, sctB

[Functional classification]
- KEGG Orthology (KO) > Brite Hierarchies > Protein families: signaling and cellular processes > Secretion system
- Secretion system > Type III secretion system > Type III secretion related proteins

[Genes in model organisms]
- Pseudomonas aeruginosa PAO1: pscB

[Cross-references]
- TC: 3.A.6.1

[References]
- Michiels T et al. Analysis of virC, an operon involved in the secretion of Yop proteins by Yersinia enterocolitica. J Bacteriol 173:4994-5009 (1991) PMID:1860816
